Organism: Homo sapiens
Source: DIANA-TarBase

Experimentally supported targets (2):
- TOP6BL (TOP6B like initiator of meiotic double strand breaks)
- DPP9 (dipeptidyl peptidase 9)

microRNA: hsa-miR-4532
